cholesterol degradation to androstenedione II (cholesterol dehydrogenase)

Source: MetaCyc pathway diagram

Identifier: PWY-6946

Processes:
1. NAD+ + cholesterol => NADH + cholest-5-en-3-one + H+
   catalysed by: HsdD
2. cholest-5-en-3-one => cholest-4-en-3-one
   catalysed by: HsdD; ChoB
3. cholest-4-en-3-one + 2 a reduced ferredoxin [iron-sulfur] cluster + O2 + 2 H+ => (25R)-26-hydroxycholest-4-en-3-one + H2O + 2 an oxidized ferredoxin [iron-sulfur] cluster
4. 2 a reduced ferredoxin [iron-sulfur] cluster + 2 H+ + O2 + (25R)-26-hydroxycholest-4-en-3-one => 2 H2O + (25R)-26-oxocholest-4-en-3-one + 2 an oxidized ferredoxin [iron-sulfur] cluster
5. H+ + O2 + 2 a reduced ferredoxin [iron-sulfur] cluster + (25R)-26-oxocholest-4-en-3-one => (25R)-3-oxocholest-4-en-26-oate + 2 an oxidized ferredoxin [iron-sulfur] cluster + H2O
6. (25R)-3-oxocholest-4-en-26-oate + coenzyme A + ATP => (25R)-3-oxocholest-4-en-26-oyl-CoA + AMP + diphosphate
   catalysed by: Rv3515c
7. (25R)-3-oxocholest-4-en-26-oyl-CoA <=> (25S)-3-oxocholest-4-en-26-oyl-CoA
   catalysed by: Mcr
8. cholest-4-en-3-one + O2 + NADH + H+ => H2O + NAD+ + (25S)-26-hydroxycholest-4-en-3-one
9. (25S)-26-hydroxycholest-4-en-3-one + H+ + O2 + NADH => NAD+ + (25S)-26-oxocholest-4-en-3-one + 2 H2O
10. (25S)-26-oxocholest-4-en-3-one + NADH + O2 => H2O + (25S)-3-oxocholest-4-en-26-oate + NAD+
11. (25S)-3-oxocholest-4-en-26-oate + ATP + coenzyme A => diphosphate + AMP + (25S)-3-oxocholest-4-en-26-oyl-CoA
   catalysed by: Rv3515c; 3-oxocholest-4-en-26-oate–CoA ligase; medium-chain acyl-CoA synthetase [peroxisomal membrane]
12. (25S)-3-oxocholest-4-en-26-oyl-CoA + A => 3-oxocholest-4,24-dien-26-oyl-CoA + A(H2)
   catalysed by: 3-oxocholest-4-en-26-oyl-CoA dehydrogenase (MT3609, MT3608)
13. 3-oxocholest-4,24-dien-26-oyl-CoA + H2O => 24-hydroxy-3-oxocholest-4-en-26-oyl-CoA
   catalysed by: Rv3516
14. NAD+ + 24-hydroxy-3-oxocholest-4-en-26-oyl-CoA => NADH + H+ + 3,24-dioxocholest-4-en-26-oyl-CoA
15. 3,24-dioxocholest-4-en-26-oyl-CoA + coenzyme A => 3-oxochol-4-en-24-oyl-CoA + propanoyl-CoA
16. 3-oxochol-4-en-24-oyl-CoA + A => 3-oxochol-4,22-dien-24-oyl-CoA + A(H2)
   catalysed by: Rv3573c
17. 3-oxochol-4,22-dien-24-oyl-CoA + H2O => 22-hydroxy-3-oxochol-4-en-24-oyl-CoA
18. NAD+ + 22-hydroxy-3-oxochol-4-en-24-oyl-CoA => H+ + 3,22-dioxochol-4-en-24-oyl-CoA + NADH
19. coenzyme A + 3,22-dioxochol-4-en-24-oyl-CoA => 3-oxo-4-pregnene-20-carboxyl-CoA + acetyl-CoA
   catalysed by: 3-ketoacyl-CoA thiolase / 3-oxoacyl CoA thiolase; 3-ketoacyl-CoA thiolase, peroxisomal [peroxisome]
20. A + 3-oxo-4-pregnene-20-carboxyl-CoA => 3-oxo-4,17-pregnadiene-20-carboxyl-CoA + A(H2)
   catalysed by: 3-oxo-23,24-bisnorchol-4-en-22-oyl-CoA dehydrogenase (06530, 06520); 3-oxo-23,24-bisnorchol-4-en-22-oyl-CoA dehydrogenase (Rv3543c, Rv3544c)
21. H2O + 3-oxo-4,17-pregnadiene-20-carboxyl-CoA => 17-hydroxy-3-oxo-4-pregnane-20-carboxyl-CoA
   catalysed by: 3-oxo-23,24-bisnorchol-4,17(20)-dien-22-oyl-CoA hydratase (06550, 06540)
22. 17-hydroxy-3-oxo-4-pregnane-20-carboxyl-CoA => androst-4-ene-3,17-dione + propanoyl-CoA
   catalysed by: 06560; MT3644
